mosapride
Rattus norvegicus, Comparative Toxicogenomics Database, MeSH C062720

Effects on cell and tissue processes:
- mosapride results in increased gastric motility, in Stomach (PMID 31614129)
- mosapride results in increased intestinal motility, in Intestines (PMID 31614129)
